16 alpha-iodoestradiol
organism not stated, Comparative Toxicogenomics Database, MeSH C024871

Interactions in context:
- 16 alpha-iodoestradiol binds to and affects the activity of ESR1 protein (PMID 12950458)
